# L-serine dehydratase tdcG (tdcG, b4471, UniProt P42630); also called SDH, L-serine deaminase

Organism: Escherichia coli K-12 MG1655
EC: 4.3.1.17
General function: Involved in L-serine ammonia-lyase activity
Specific function: L-serine = pyruvate + NH(3)

## Reactions
L-Serine <=> Pyruvic acid + Ammonia (R00220; PMID 22102590)
L-Serine => Pyruvic acid + Ammonia (R00220; PMID 22102590)
L-Serine => Ammonium + Pyruvic acid (PMID 21988831)

## Metabolites
2-Aminoacrylic acid; Ammonia; Ammonium; L-Serine; Pyruvic acid; Water

## Gene Ontology
Function: 4 iron, 4 sulfur cluster binding; ammonia-lyase activity; binding; carbon-nitrogen lyase activity; catalytic activity; iron-sulfur cluster binding; L-serine ammonia-lyase activity; lyase activity; metal cluster binding
Process: alcohol metabolic process; gluconeogenesis; glucose metabolic process; hexose metabolic process; metabolic process; monosaccharide metabolic process; small molecule metabolic process

## References
PMID 9278503, PMID 16738553, PMID 9484901, PMID 16397293